NLRP1 (Homo sapiens): relations recorded in PhosphoSitePlus

NLRP1 has its phosphorylation controlled by MAPK11 [PMID 36315050]; MAPK12 [PMID 36315050]; MAPK13 [PMID 36315050]; MAPK14 [PMID 36315050].